Organism: Chromohalobacter israelensis (strain ATCC BAA-138 / DSM 3043 / CIP 106854 / NCIMB 13768 / 1H11) (Chromohalobacter salexigens)

Member: Anhydro-N-acetylmuramic acid kinase, gene anmK (Csal_3051), UniProt Q1QT13, EC 2.7.1.170
  1,6-anhydro-N-acetyl-beta-muramate + ATP + H2O = N-acetyl-D-muramate 6-phosphate + ADP + H(+) [RHEA:24952]
  Evidence for the pathway: by sequence model

Pathway: peptidoglycan recycling (cell wall biogenesis) in Chromohalobacter israelensis (strain ATCC BAA-138 / DSM 3043 / CIP 106854 / NCIMB 13768 / 1H11) (Chromohalobacter salexigens).
